4.6.1
Organism: Homo sapiens
Source: Almen2009, classes

Members (9):
ADCY1, ADCY10, ADCY2, ADCY4, ADCY5, ADCY6, ADCY7, ADCY8, ADCY9